A human disease entry

Genes:
  CYP11B1 (cytochrome P450 family 11 subfamily B member 1)
  CYP11B2 (cytochrome P450 family 11 subfamily B member 2)

Pathways:
  Steroid hormone biosynthesis (hsa00140)
  Aldosterone synthesis and secretion (hsa04925)
  Cortisol synthesis and secretion (hsa04927)

Networks:
  CRH-ACTH-cortisol signaling (nt06310)

Name of this disease: Glucocorticoid-remediable aldosteronism (GRA)
KEGG disease H00602
Also called: Familial hyperaldosteronism type I
Category: Endocrine and metabolic disease

Glucocorticoid-remediable aldosteronism (GRA), also known as familial hypoaldosteronism type I, is an autosomal dominant disease that causes hypertension, hypokalemia, decreased plasma renin activity and increased aldosterone levels. GRA is caused by a chimeric gene that links the 11 [beta]-hydroxylase promoter sequence to the aldosterone synthase gene's coding region. As a result, aldosterone is ectopically synthesized in the cortisol-secreting zona fasciculata of the adrenal gland under the control of adrenocorticotropin (ACTH). The high levels of mineralocorticoids activate the mineralocorticoid receptor (MR) and upregulate Na reabsorption and K secretion. Most individuals have severe hypertension since infancy but milder phenotypes have been described.

Parent group:
  Primary aldosteronism
  High blood pressure

Classification:
  Human diseases in ICD-11 classification > 05 Endocrine, nutritional or metabolic diseases > Endocrine diseases > Disorders of the adrenal glands or adrenal hormone system > 5A72  Hyperaldosteronism
  Pathway-based classification of diseases > Endocrine system > nt06310  CRH-ACTH-cortisol signaling

Cross-references:
  ICD-11: 5A72.0
  MeSH: C563177
  OMIM: 103900

References:
  Simonetti GD et al. Monogenic forms of hypertension. Eur J Pediatr 171:1433-9 (2012) doi:10.1007/s00431-011-1440-7
  Williams SS. Advances in genetic hypertension. Curr Opin Pediatr 19:192-8 (2007) doi:10.1097/MOP.0b013e32801e217c
  Rosskopf D et al. Genetics of arterial hypertension and hypotension. Naunyn Schmiedebergs Arch Pharmacol 374:429-69 (2007) doi:10.1007/s00210-007-0133-2
  McMahon GT and Dluhy RG. Glucocorticoid-remediable aldosteronism. Arq Bras Endocrinol Metabol 48:682-6 (2004) doi:10.1590/S0004-27302004000500014
  Torpy DJ et al. Familial hyperaldosteronism. Braz J Med Biol Res 33:1149-55 (2000) doi:10.1590/S0100-879X2000001000004
